Organism: Homo sapiens

Steps:

Step 1. Homodimerization of VEGF proteins
VEGF proteins bind their receptors as homodimers. Heterodimers with PLGF and among different VEGF proteins have been observed but have no known function.
Inputs: 2 VEGF
Outputs: VEGF dimer
Compartment: extracellular region
Where:
  VEGF = any of VEGFA, VEGFB, VEGFC, VEGFD, PGF
  VEGF dimer = any of VEGFA dimer, VEGFB dimer, VEGFC dimer, VEGFD dimer, PGF dimer
  VEGFA dimer = complex of 2 VEGFA
  VEGFB dimer = complex of 2 VEGFB
  VEGFC dimer = complex of 2 VEGFC
  VEGFD dimer = complex of 2 VEGFD
  PGF dimer = complex of 2 PGF
PMID: 16633338, 16835467
Leads on, in another pathway, to: VEGFA,B,PLGF bind to VEGFR1 leading to receptor dimerization; VEGF-C,D bind to VEGFR3 leading to receptor dimerization; VEGF-A,C,D bind to VEGFR2 leading to receptor dimerization; AAMP gene expression is positively regulated by VEGF

Participating genes (sub-pathways included) (8): FLT1, FLT4, KDR, PGF, VEGFA, VEGFB, VEGFC, VEGFD

Pathway: VEGF ligand-receptor interactions
Reactome R-HSA-194313; GO: vascular endothelial growth factor receptor signaling pathway (GO:0048010)

Parent pathway: Signaling by VEGF
Contains the pathways:
- VEGF binds to VEGFR leading to receptor dimerization

The VEGF family is encoded by seven genes (VEGF-A, B, C, D, E: PLGF (Placenta Growth Factor)-1, 2). Six isoforms of VEGF-A protein, containing 121, 145, 165, 183, 189, and 206 amino acid residues, and two isoforms of VEGF-B (167 and 186 residues) are specified by alternatively spliced mRNAs. The active form of each of these proteins is a homodimer.
The specificities of the three VEGF tyrosine kinase receptors, VEGFR-1, VEGFR-2 and VEGFR-3, for these ligands are shown in the figure (Hicklin and Ellis 2005). All VEGF-A isoforms bind both VEGFR-1 and VEGFR-2; PLGF-1 and -2, and VEGF-B isoforms bind only VEGFR-1; VEGF-E binds VEGFR-2; and VEGF-C and -D bind both VEGFR-2 and -3. VEGF-D undergoes a complex series of post-translational modifications that results in secreted forms with increased activity toward VEGFR-3 and VEGFR-2.
Two co-receptor proteins in the cell membrane, neuropilin (NRP)-1 and NRP-2, interact with VEGFR proteins to increase the affinity of the latter for their ligands (Neufeld et al.,2002). They differ from VEGFR proteins in not having intracellular signaling domains.
PMID: 17002866, 13678960, 16633338, 16835467, 16336962, 12613545, 15585754